One subsystem of iIS312, a genome-scale metabolic model of Trypanosoma cruzi Dm28c: 2 reactions and 2 genes.

1. NAD kinase, EC 2.7.1.23
   ATP C10H12N5O13P3 + NAD+ → ADP C10H12N5O10P2 + H+ + NADP+  (cytosol)
   Genes: TCDM_01819

2. NAPRTase (rev), EC 2.4.2.11
   H+ + Nicotinate + 5-Phospho-alpha-D-ribose 1-diphosphate ⇌ Nicotinate D-ribonucleotide + Diphosphate  (cytosol)
   Genes: TCDM_04910

Subsystem: *Nicotinate and Nicotinamide Metabolism